The NPPDP-binding Protein, LSM12 (LSM12) Family (TC 8.A.243)

Transporter Classification Database family. Class 8: Accessory Factors Involved in Transport; subclass 8.A: Auxiliary transport proteins. 2 transport systems.

8.A.243.1.1  The LSM12 protein of 195 aas and 0 TMSs (Gunaratne et al. 2023).
Example: LSM12 of Homo sapiens
Protein: LSM12 (Q3MHD2) - Protein LSM12 - Homo sapiens (Human) - Cytoplasm

8.A.243.1.2  Uncharacterized protein of 245 aas
Example: UP of Gambusia affinis (western mosquitofish)
Protein: PWA21366.1 - hypothetical protein CCH79_00003278 - Gambusia affinis